# 4-Hydroxyvalproic acid
KEGG compound C16649
Also called: 2-n-Propyl-4-hydroxypentanoic acid; 4-OH-VPA

Properties
Formula: C8H16O3
Exact mass: 160.1099
Mol weight: 160.21

Reactions
Valproic acid + NADPH + H+ + Oxygen <=> 4-Hydroxyvalproic acid + NADP+ + H2O (R08325, EC 1.14.14.-)
4-Hydroxyvalproic acid <=> 2-n-Propyl-4-oxopentanoic acid (R08330)

Pathways
Drug metabolism - cytochrome P450 (map00982)

Classification
Lipids > FA  Fatty acyls > FA01 Fatty Acids and Conjugates > FA0105 Hydroxy fatty acids

Cross-references
CAS: 60113-82-8
PubChem: 51090973
ChEBI: 80635
LIPIDMAPS: LMFA01050496
J-GLOBAL: J362.523K
